CKS2
Organism: Homo sapiens
Identifier: P33552
Protein name: Cyclin-dependent kinases regulatory subunit 2

Regulation collected from pathway and interaction resources:
- CDK1 (Cyclin-dependent kinase 1) acts on CKS2 [BioGRID, HINT, HPRD, PhosphoPoint, SPIKE; PMID 1944283, 19786724, 25852190, 25864384, 26496610, 28005359, 32707033, 33961781, 2227411, 16189514]
- HINFP (Histone H4 transcription factor) activates CKS2 [SPIKE; PMID 17974976]
- Signalling regulators without a cited paper, each inhibits CKS2: TP53 [Wang]
- Signalling regulators without a cited paper, each acts on CKS2: TRIM24 [PhosphoPoint]
- AR (Androgen receptor) regulates transcription of CKS2 [HTRIdb; PMID 20610535]
- E2F4 (Transcription factor E2F4) induces transcription of CKS2 [DoRothEA-A, HTRIdb, PAZAR, RegNetwork, TRED, DoRothEA confidence A; PMID 17531812]
- MYC (Myc proto-oncogene protein) induces transcription of CKS2 [ARACNe-GTEx, KEGG, RegNetwork, TFactS, TRED, DoRothEA confidence A; PMID 11085504]
- TP53 (Cellular tumor antigen p53) represses transcription of CKS2 [ExTRI, NTNU.Curated; PMID 17336302]
- TP63 (Tumor protein 63) represses transcription of CKS2 [ExTRI, NTNU.Curated; PMID 17336302]
- TP73 (Tumor protein p73) represses transcription of CKS2 [ExTRI, NTNU.Curated; PMID 17336302]
- YBX1 (Y-box-binding protein 1) represses transcription of CKS2 [TRRUST, DoRothEA confidence D; PMID 20596676]
- Transcription factors without a cited paper, each regulates transcription of CKS2: NFYB [HOCOMOCO, IntAct, DoRothEA confidence C]
- hsa-miR-26a-5p targets the mRNA of CKS2 [miRTarBase; PMID 23861775, 32426838]
- Binding partners, no direction known: CDK3 [HINT, HuRI, IntAct; PMID 33961781, 32296183]; CKS1B [HINT, HPRD; PMID 2227411, 33961781]; CKS2 [HINT, HPRD; PMID 8211159]; EEF1A1 [HPRD, SPIKE; PMID 16169070]; ESPL1 [SPIKE; PMID 15989971]; TSC22D4 [HPRD, SPIKE; PMID 16189514, 16713569]; UNC119 [HPRD, SPIKE; PMID 16169070]

Intercellular roles and location: intracellular